PI3K/AKT Signal Pathway: A Target of Natural Products in the Prevention and Treatment of Alzheimer’s Disease and Parkinson’s Disease
PI3K/AKT Signal Pathway: A Target of Natural Products in the Prevention and Treatment of Alzheimer’s Disease and Parkinson’s Disease. Hui-Zhi Long, et al. Front Pharmacol. 2021;12:648636. PMC8082498, F1

Structure of anti-PD natural compounds.
